Deuteroporphyrins
Homo sapiens, Comparative Toxicogenomics Database, MeSH D003905

Interactions in context:
- Deuteroporphyrins inhibits the reaction [SLCO1B1 protein results in increased import of estradiol-17 beta-glucuronide] (PMID 19560444)
